# Etodolac
KEGG compound C06991

Properties
  Formula: C17H21NO3
  Exact mass: 287.1521
  Mol weight: 287.35

Comment
  Same as: D00315

Cross-references
  CAS: 41340-25-4
  PubChem: 9204
